Reaction catalysed:
- N(6)-carboxybiotinyl-L-lysyl-[protein] + n Na(+)(in) + H(+) = N(6)-biotinyl-L-lysyl-[protein] + n Na(+)(out) + CO2
Rhea reactions: N(6)-carboxybiotinyl-L-lysyl-[protein] + n Na(+)(in) + H(+) = N(6)-biotinyl-L-lysyl-[protein] + n Na(+)(out) + CO2 (RHEA:43336)

Swiss-Prot proteins (1 in 1 organisms):
- Malonomonas rubra: madB (O06923)

This is EC 7.2.4.1, carboxybiotin decarboxylase.
Other names: carboxybiotin protein decarboxylase
Class: Translocases (EC 7.-.-.-) > Catalysing the translocation of inorganic cations (EC 7.2.-.-) > Linked to decarboxylation (EC 7.2.4.-)
Comments:
- The integral membrane protein MadB from the anaerobic bacterium Malonomonas rubra is a component of the multienzyme complex EC 4.1.1.89.
- The free energy of the decarboxylation reaction is used to pump Na(+) out of the cell.
- The enzyme is a member of the Na(+)-translocating decarboxylase family, other members of which include EC 7.2.4.2 and EC 7.2.4.3.
- Formerly EC 4.3.99.2.
